Variant: CAPN3 mutation
KEGG variant 825v1, Homo sapiens
Type: Loss of function
Gene: CAPN3  calpain-3 isoform a

Variations:
- mutations; OmimVar: 114240

Networks:
- Cytoskeleton in muscle cells (nt06539)

Diseases:
- Limb-girdle muscular dystrophy (H00593)

References:
- Jahnke VE et al. Mitochondrial dysfunction and consequences in calpain-3-deficient muscle. Skelet Muscle 10:37 (2020) PMID:33308300
